AMP biosynthesis via salvage pathway in Pseudomonas putida (strain ATCC 47054 / DSM 6125 / CFBP 8728 / NCIMB 11950 / KT2440)

Class: Purine metabolism

Sub-pathway: AMP from ADP
Step 1 of 1: Adenylate kinase, gene adk (PP_1506), UniProt P0A136, EC 2.7.4.3
  AMP + ATP = 2 ADP [RHEA:12973]
  Location: Cytoplasm
  Evidence for the pathway: by sequence model

Sub-pathway: AMP from adenine
Step 1 of 1: Adenine phosphoribosyltransferase, gene apt (PP_4266), UniProt Q88F33, EC 2.4.2.7
  AMP + diphosphate = 5-phospho-alpha-D-ribose 1-diphosphate + adenine [RHEA:16609]
  Location: Cytoplasm
  Evidence for the pathway: by sequence model
